# Pancreatic agenesis and congenital heart disease
KEGG disease H02198
Also called: Pancreatic hypoplasia diabetes heart disease; Yorifuji-Okuno syndrome
Category: Congenital malformation

Pancreatic agenesis and congenital heart disease is a rare autosomal dominant disorder characterized by neonatal diabetes with pancreatic hypoplasia and congenital heart disease. Mutations in GATA6 have been linked to this disease. GATA6 is expressed during the embryogenesis of a variety of endodermally derived organs, including the heart, pancreas, ovary, lung, and liver.

Genes
GATA6 (GATA binding protein 6)

Classification
Human diseases in ICD-11 classification > 20 Developmental anomalies > Multiple developmental anomalies or syndromes > LD2F  Syndromes with multiple structural anomalies, without predominant body system involvement

Cross-references
ICD-11: LD2F.1Y
MeSH: C564011
OMIM: 600001

References
Allen HL et al. GATA6 haploinsufficiency causes pancreatic agenesis in humans. Nat Genet 44:20-22 (2011) doi:10.1038/ng.1035
Yorifuji T et al. Dominantly inherited diabetes mellitus caused by GATA6 haploinsufficiency: variable intrafamilial presentation. J Med Genet 49:642-3 (2012) doi:10.1136/jmedgenet-2012-101161
